glceb (ZFIN:ZDB-GENE-040630-8)
GO-CAM causal activity model. Organism: Danio rerio.

Annotated activities:
- glceb has heparosan-N-sulfate-glucuronate 5-epimerase activity [PMID 25568314]
- glceb has identical protein binding; input glceb [PMID 25568314]